HK3 (Homo sapiens): relations recorded in HumanCyc
Pathway Commons derived these pairs by rule from the database's reactions. Any PMIDs belong to those reactions, and may not test the pair.

HK3 catalyses a step that follows the step catalysed by AGL [PMID 1871135, 2961257, 7150652, 8325892, 8786021, 9493266 and 6 more]; GAA [PMID 5466143, 21072205]; GANC [PMID 7018580, 12370436, 21072205]; GBA1 [PMID 15982918, 21072205]; GBA2 [PMID 1871135, 7150652, 8325892, 8786021, 9493266, 11489889 and 6 more]; GBA3 [PMID 1871135, 7150652, 8325892, 8786021, 9493266, 11389701 and 8 more]; GLA [PMID 21072205]; GLB1 [PMID 21072205]; GLB1L3 [PMID 21072205]; LCT [PMID 6786877, 12594539, 21072205]; SI [PMID 807575, 21072205].
HK3 catalyses a step that precedes the step catalysed by G6PD [PMID 1871135, 4382012, 5666113, 7150652, 8119488, 8325892 and 10 more]; ISYNA1 [PMID 12941308, 15024000, 21072205].
HK3 controls consumption of D-hexose [PMID 21072205].
HK3 controls production of D-hexopyranose 6-phosphate(2-) [PMID 21072205].